RCL1 (SGD:S000005370)
Organism: Saccharomyces cerevisiae S288C
Type: Gene Ontology causal activity model

Annotated activities:
- RCL1 has RNA endonuclease activity [direct assay: PMID 21849504]
- RCL1 has enzyme activator activity [direct assay: PMID 16307926]
- RCL1 acts in endonucleolytic cleavage in 5'-ETS of tricistronic rRNA transcript (SSU-rRNA, 5.8S rRNA, LSU-rRNA) [mutant phenotype: PMID 10790377]
- RCL1 acts in endonucleolytic cleavage to generate mature 5'-end of SSU-rRNA from (SSU-rRNA, 5.8S rRNA, LSU-rRNA) [mutant phenotype: PMID 10790377]
- RCL1 acts in endonucleolytic cleavage in ITS1 to separate SSU-rRNA from 5.8S rRNA and LSU-rRNA from tricistronic rRNA transcript (SSU-rRNA, 5.8S rRNA, LSU-rRNA) [mutant phenotype: PMID 10790377]
Other statements:
- RCL1 (located in nucleolus) [direct assay: PMID 10790377]
- RCL1 (part of 90S preribosome) [high throughput direct assay: PMID 12150911]